Class: transporter

Ligands:
1. α-methyl-D,L-tryptophan (inhibitor, inhibition, selective; pIC50 3.6; human; PMID 18522536)

Rank order of potency: L-isoleucine > L-leucine, L-methionine > L-phenylalanine > L-tryptophan > L-valine > L-serine (Human)

Target: ATB0,+
Family: Glycine transporter subfamily
Genes: human SLC6A14; mouse Slc6a14; rat Slc6a14